Possible Homo sapiens genes, matched automatically to the figure's text: NLRP4, RNH1

Caption: Schematic representation of sequential (Pathways I and II) and competing (Pathway III) biocatalytic pathways starting from precursors 9‐fluorenyl methyloxycarbonyl‐tyrosine (Fmoc‐Yp‐OH) and phenylalanine amide (R2NH2).
Paper: Extending Designed Linear Biocatalytic Cascades for Organic Synthesis. Somayyeh Gandomkar, et al. ChemCatChem. 2019 Jan 9;11(1):225-243. PMC7814890, Scheme 19
Pathway figure: Sequential (Pathways I and II) and competing (Pathway III) biocatalytic pathways starting from precursors 9‐fluorenyl methyloxycarbonyl‐tyrosine (Fmoc‐Yp‐OH) and phenylalanine amide (R2NH2)
